Pathway figure: Enteroviruses have demonstrated the capacity to escape host antiviral defense by affecting NK cell effector response through unclear mechanisms
Paper: Enteroviral Pathogenesis of Type 1 Diabetes: The Role of Natural Killer Cells. Magloire Pandoua Nekoua, et al. Microorganisms. 2020 Jul;8(7):989. PMC7409131, F3
Text mining of the figure suggests these Homo sapiens genes: PLXNA3, KLRK1, NCR1, IFNA1, IFNA2, IFNA4, IFNA5, IFNA7, IFNA8, IFNA17, IFNA6, IFNA10, IFNA13, IFNA14, IFNA16, IFNA21

Caption: Enteroviruses have demonstrated the capacity to escape host antiviral defense by affecting NK cell effector response through unclear mechanisms. It has also been suggested that defects in folate pathway and a genetic background can play a role in reduction of number and activation of NK cells in T1D patients but the mechanisms are not fully understood. Therefore, a defective viral clearance by NK cells may play a role in the persistent enteroviral infection of pancreas which could induce a prolonged inflammatory response, beta cell antigen presentation and destruction of beta cells by preexisting antigen-specific CD8 cytotoxic T cells leading to T1D.
